Relations of Homo sapiens N-acetyl-D-galactosamine 1-phosphate in Recon X, through Pathway Commons
Pathway Commons derived these pairs by rule from the database's reactions. Any PMIDs belong to those reactions, and may not test the pair.

N-acetyl-D-galactosamine 1-phosphate is produced from ITP(3-); N-acetyl-D-galactosamine.
N-acetyl-D-galactosamine 1-phosphate is used to produce UDP-N-acetyl-D-galactosamine(2-).
N-acetyl-D-galactosamine 1-phosphate reacts with UTP(4-).